uppS to polC operon
Bacillus subtilis 168, SubtiWiki

Genes in order:
1. uppS (BSU_16530): undecaprenyl pyrophosphate synthetase
2. cdsA (BSU_16540): phosphatidate cytidylyltransferase
3. ispC (BSU_16550): 1-deoxy-D-xylulose-5-phosphate reductoisomerase
4. rasP (BSU_16560): intramembrane protease
5. proS (BSU_16570): prolyl-tRNA synthetase
6. polC (BSU_16580): DNA polymerase III (alpha subunit)
